Organism: Shewanella denitrificans (strain OS217 / ATCC BAA-1090 / DSM 15013)

Member: Fructose-1,6-bisphosphatase class 1, gene fbp (Sden_2986), UniProt Q12JW2, EC 3.1.3.11
  beta-D-fructose 1,6-bisphosphate + H2O = beta-D-fructose 6-phosphate + phosphate [RHEA:11064]
  Cofactors: Mg(2+)
  Location: Cytoplasm
  Evidence for the pathway: by sequence model
Member: Phosphoenolpyruvate carboxykinase (ATP), gene pckA (Sden_0117), UniProt Q12T12, EC 4.1.1.49
  oxaloacetate + ATP = phosphoenolpyruvate + ADP + CO2 [RHEA:18617]
  Cofactors: Mn(2+)
  Location: Cytoplasm
  Evidence for the pathway: by sequence model
Member: Glucose-6-phosphate isomerase, gene pgi (Sden_2735), UniProt Q12KL2, EC 5.3.1.9
  alpha-D-glucose 6-phosphate = beta-D-fructose 6-phosphate [RHEA:11816]
  Location: Cytoplasm
  Function: Catalyzes the reversible isomerization of glucose-6-phosphate to fructose-6-phosphate.
  Evidence for the pathway: by sequence model
Member: Triosephosphate isomerase, gene tpiA (Sden_1003), UniProt Q12QI5, EC 5.3.1.1
  D-glyceraldehyde 3-phosphate = dihydroxyacetone phosphate [RHEA:18585]
  Location: Cytoplasm
  Evidence for the pathway: by sequence model

Pathway: gluconeogenesis (carbohydrate biosynthesis) in Shewanella denitrificans (strain OS217 / ATCC BAA-1090 / DSM 15013).
